MetaCyc pathway: xylogalacturonan biosynthesis

1 reaction in ModelSEED biochemistry, ordered through shared intermediates.

1. rxn25681 | XGA xylosyltransferase | UDP-xylose + 1-4-alpha-D-galacturonosyl <=> UDP + Xylogalacturonan | EC 2.4.2.41

Classes: Polysaccharide Biosynthesis; Glycan Biosynthesis; Cell Structure Biosynthesis; Glycan Pathways; Carbohydrate Biosynthesis

Contained in: Primary Cell Wall; Plant Cell Structures